Exploring the role of Nrf2 signaling in glioblastoma multiforme
Exploring the role of Nrf2 signaling in glioblastoma multiforme. Wireko Andrew Awuah, et al. Discov Oncol. 2022 Dec;13:94. PMC9519816, F2

A general overview of the Nrf2 pathway in basal conditions vs. oxidative stress and how it influences the pathogenesis of GBM. (Created with biorender.com)

Candidate Homo sapiens genes, from OCR of the figure and alias matching: KEAP1, GSK3B, MAF, JUN, NQO1
